Relations of Homo sapiens CDC42BPA in Comparative Toxicogenomics Database, through Pathway Commons
Pathway Commons computed the links between genes from records about chemicals. Many just mean that two genes share a chemical or a treatment in the cited papers.

CDC42BPA has its expression controlled by NOG [PMID 27188386]; PPARA [PMID 19710929].
CDC42BPA has its state changed by AQP7 [PMID 11972053, 32406909]; AQP9 [PMID 11972053, 19341753, 32406909]; AS3MT [PMID 28537708, 32406909]; CTSL [PMID 23968587, 32406909]; GSTO1 [PMID 16930657, 32406909]; PNP [PMID 12928150, 19248796, 32406909]; SLCO1B1 [PMID 16479312, 32406909].
CDC42BPA is affected by 17beta-estradiol [PMID 20823114]; 5-azacytidine [PMID 20823114]; Arsenic [PMID 25304211]; Arsenic Trioxide [PMID 15761015, 19128835]; CGP 52608 [PMID 28238834]; N(alpha)-methyl-L-tryptophan [PMID 31054353]; Selenium [PMID 19244175]; T-2 toxin [PMID 34581912]; Vitamin E [PMID 19244175]; acrylamide [PMID 32763439]; aflatoxin B1 [PMID 30157460]; all-trans-retinoic acid [PMID 33167477]; aristolochic acid A [PMID 33212167]; arsenite(3-) [PMID 23974009, 32406909]; atrazine [PMID 22378314, 25929836]; benzo[a]pyrene [PMID 27901495]; bisphenol A [PMID 31601247]; bucladesine [PMID 20823114]; butanal [PMID 26079696]; caffeine [PMID 35688186]; carbamazepine [PMID 25979313]; cobalt dichloride [PMID 19320972]; copper(II) sulfate [PMID 19549813]; diethylstilbestrol [PMID 36621641]; dorsomorphin [PMID 27188386].
CDC42BPA is affected by doxorubicin [PMID 29803840]; endosulfan [PMID 26615145]; ethyl methanesulfonate [PMID 23649840]; fonofos [PMID 22847954]; fulvestrant [PMID 31601247]; irinotecan [PMID 18927307]; medroxyprogesterone acetate [PMID 20823114]; methyl methanesulfonate [PMID 23649840]; p-chloromercuribenzoic acid [PMID 26272509, 27188386]; parathion [PMID 22847954]; perfluorooctane-1-sulfonic acid [PMID 27153767]; pirinixic acid [PMID 19710929]; potassium chromate [PMID 22714537]; succimer [PMID 26378955]; sunitinib [PMID 31533062]; temozolomide [PMID 31758290]; terbufos [PMID 22847954]; urethane [PMID 28818685]; valproic acid [PMID 23179753, 37505509]; vorinostat [PMID 27188386].
CDC42BPA is in a complex with G3BP1; RORA.